interferon beta
KEGG ortholog K05415
Symbol: IFNB

Pathways:
Cytokine-cytokine receptor interaction (map04060)
PI3K-Akt signaling pathway (map04151)
Necroptosis (map04217)
Osteoclast differentiation (map04380)
Toll-like receptor signaling pathway (map04620)
NOD-like receptor signaling pathway (map04621)
RIG-I-like receptor signaling pathway (map04622)
Cytosolic DNA-sensing pathway (map04623)
JAK-STAT signaling pathway (map04630)
Natural killer cell mediated cytotoxicity (map04650)
TNF signaling pathway (map04668)
Alcoholic liver disease (map04936)
Shigellosis (map05131)
Yersinia infection (map05135)
Chagas disease (map05142)
Tuberculosis (map05152)
Hepatitis C (map05160)
Hepatitis B (map05161)
Measles (map05162)
Human cytomegalovirus infection (map05163)
Influenza A (map05164)
Human papillomavirus infection (map05165)
Kaposi sarcoma-associated herpesvirus infection (map05167)
Herpes simplex virus 1 infection (map05168)
Epstein-Barr virus infection (map05169)
Human immunodeficiency virus 1 infection (map05170)
Coronavirus disease - COVID-19 (map05171)
Lipid and atherosclerosis (map05417)

Functional classification:
KEGG Orthology (KO) > Brite Hierarchies > Protein families: signaling and cellular processes > Cytokines and neuropeptides
Cytokines and neuropeptides > Cytokines > Interferons

Genes in model organisms:
Homo sapiens (human): IFNB1
Mus musculus (house mouse): Ifnb1
Rattus norvegicus (rat): Ifnb1

Cross-references:
GO: 0005132

References:
Ohno S and Taniguchi T. Structure of a chromosomal gene for human interferon beta. Proc Natl Acad Sci U S A 78:5305-9 (1981) doi:10.1073/pnas.78.9.5305
